Relations of Homo sapiens ART3 in HumanCyc, through Pathway Commons
Pathway Commons derived these pairs by rule from the database's reactions. Any PMIDs belong to those reactions, and may not test the pair.

ART3 catalyses a step that follows the step catalysed by ADPRH; KDM3A [PMID 16603237, 27337104]; KDM5C [PMID 27337104]; KDM6B [PMID 27337104]; PARK7 [PMID 25416785].
ART3 catalyses a step that precedes the step catalysed by ADPRH; NAMPT [PMID 16783377]; NNMT.
ART3 controls production of Protein-omega-N-(ADP-D-ribosyl)-L-arginine; nicotinamide.